Genome-scale metabolic model of Staphylococcus epidermidis ATCC 12228 (BioModels MODEL2012220002): sep00640
Organism: Staphylococcus epidermidis ATCC 12228
18 reactions and 28 genes.

1. 4-aminobutyrate transaminase (ABTA), EC 2.6.1.19
   4-Aminobutanoate + 2-Oxoglutarate → L-Glutamate + Succinic semialdehyde  (cytosol)
   Genes: NP_765703.1

2. Acetate kinase (ACKr), EC 2.7.2.1, 2.7.2.15
   Acetate + ATP ⇌ Acetyl phosphate + ADP  (cytosol)
   Genes: NP_764942.1

3. Phosphotransacetylase (PTAr), EC 2.3.1.8
   Acetyl-CoA + Phosphate ⇌ Acetyl phosphate + CoA  (cytosol)
   Genes: NP_763914.1

4. Acetyl-CoA synthetase (ACS), EC 6.2.1.1
   Acetate + ATP + CoA → Acetyl-CoA + AMP + Diphosphate  (cytosol)
   Genes: NP_765716.1

5. Acetyl-CoA carboxylase (ACCOAC), EC 6.4.1.2
   Acetyl-CoA + ATP + Bicarbonate → ADP + H+ + Malonyl-CoA + Phosphate  (cytosol)
   Genes: (NP_764762.1 and NP_764763.1 and NP_764930.1 and NP_764931.1) or (NP_764762.1 and NP_764844.1 and NP_764930.1 and NP_764931.1) or (NP_764763.1 and NP_764843.1 and NP_764930.1 and NP_764931.1) or (NP_764843.1 and NP_764844.1 and NP_764930.1 and NP_764931.1)

6. Alcohol dehydrogenase (ethanol, NADP) (ALCD2y), EC 1.1.1.1, 1.1.1.184, 1.1.1.2, 1.1.1.21, 1.1.1.71
   Ethanol + NADP+ → Acetaldehyde + H+ + NADPH  (cytosol)
   Genes: NP_765505.1 or NP_765653.1

7. Glycine-cleavage complex (GCCc), EC 1.8.1.4
   NAD+ + Dihydrolipolprotein H2S2X → H+ + NADH + Lipoylprotein S2X  (cytosol)
   Genes: NP_764349.1 or NP_764754.1

8. Glycerol dehydrogenase (GLYCDx), EC 1.1.1.6
   Glycerol + NAD+ → Dihydroxyacetone + H+ + NADH  (cytosol)
   Genes: NP_763790.1

9. L-lactate dehydrogenase (LDH_L), EC 1.1.1.27
   L-Lactate + NAD+ ⇌ H+ + NADH + Pyruvate  (cytosol)
   Genes: NP_765700.1

10. Pyruvate dehydrogenase (PDH), EC 1.2.1.-, 1.2.1.51, 1.2.4.1, 1.8.1.4, 2.3.1.12
   CoA + NAD+ + Pyruvate → Acetyl-CoA + CO2 + NADH  (cytosol)
   Genes: (NP_763632.1 and NP_764346.1) or (NP_764347.1 and NP_764348.1 and NP_764349.1)

11. Pyruvate formate lyase (PFL), EC 2.3.1.54
   CoA + Pyruvate → Acetyl-CoA + Formate  (cytosol)
   Genes: NP_763769.1 or NP_763770.1

12. 2-oxoisovalerate dehydrogenase (acylating; 4-methyl-2-oxopentaoate) (OIVD1r), EC 1.2.1.-, 1.2.1.25
   4-Methyl-2-oxopentanoate + CoA + NAD+ → CO2 + NADH + Isovaleryl-CoA  (cytosol)
   Genes: NP_763808.1 or (NP_764751.1 and NP_764752.1 and NP_764753.1)

13. 2-oxoisovalerate dehydrogenase (acylating; 3-methyl-2-oxobutanoate) (OIVD2), EC 1.2.1.25
   3-Methyl-2-oxobutanoate + CoA + NAD+ → CO2 + NADH + Isobutyryl-CoA  (cytosol)
   Genes: NP_763808.1 or (NP_764751.1 and NP_764752.1 and NP_764753.1)

14. 2-oxoisovalerate dehydrogenase (acylating; 3-methyl-2-oxopentanoate) (OIVD3), EC 1.2.1.-, 1.2.1.25
   (S)-3-Methyl-2-oxopentanoate + CoA + NAD+ → CO2 + NADH + 2-Methylbutanoyl-CoA  (cytosol)
   Genes: NP_763808.1 or (NP_764751.1 and NP_764752.1 and NP_764753.1)

15. Pyruvate dehydrogenase (dihydrolipoamide dehydrogenase) reversible (PDHcr), EC 1.8.1.-, 1.8.1.4
   NAD+ + Dihydrolipoamide → H+ + NADH + Lipoamide  (cytosol)
   Genes: NP_764349.1 or NP_764754.1

16. Succinyl-CoA synthetase (ADP-forming) (SUCOAS), EC 6.2.1.5
   ATP + CoA + Succinate ⇌ ADP + Phosphate + Succinyl-CoA  (cytosol)
   Genes: NP_764478.1 and NP_764479.1

17. Alcohol dehydrogenase (L-lactaldehyde) (ALCD22_L), EC 1.1.1.6, 1.1.1.78, 1.1.1.21
   L-Lactaldehyde + NAD+ → H+ + Methylglyoxal + NADH  (cytosol)
   Genes: NP_763790.1

18. Phosphate acetyltransferase (PTA2), EC 2.3.1.8, 2.3.1.222
   Phosphate + Propanoyl-CoA ⇌ Propanoyl phosphate + CoA  (cytosol)
   Genes: NP_763914.1

Genes: NP_765703.1, NP_764762.1, NP_764763.1, NP_764930.1, NP_764931.1, NP_764844.1, NP_764843.1, NP_764942.1, NP_765716.1, NP_765505.1, NP_765653.1, NP_764349.1, NP_764754.1, NP_763790.1, NP_765700.1, NP_763808.1, NP_764751.1, NP_764752.1, NP_764753.1, NP_763632.1, NP_764346.1, NP_764347.1, NP_764348.1, NP_763769.1, NP_763770.1, NP_763914.1, NP_764478.1, NP_764479.1